Organism: Homo sapiens

Regulation collected from pathway and interaction resources:
- Binding partners, no direction known: HOXA1 [HuRI, IntAct; PMID 21653829, 32296183]

Intercellular roles and location: intracellular

Target: FAM221A
Identifier: A4D161
Protein name: Protein FAM221A